(S)-2-Hydroxyacid (cpd12147) in ModelSEED biochemistry

formula C2H3O3R, charge 0, mass 75.0; SMILES *C(=O)C(O)O

Synonyms: (2S)-2-Hydroxycarboxylate; (2S)-2-hydroxy monocarboxylate; (2S)-2-hydroxy monocarboxylates; (2S)-2-hydroxy monocarboxylic acid anions; (2S)-2-hydroxycarboxylate; (2S)-alpha-hydroxy monocarboxylic acid anion; (2S)-alpha-hydroxy monocarboxylic acid anions; (S)-2-Hydroxy acid

KEGG C02613, C15565; MetaCyc L-2-hydroxyacids; ChEBI 58123

Formed in:
- H2O + (R)-2-Haloacid <=> H+ + Halide + (S)-2-Hydroxyacid (rxn07231, EC 3.8.1.10, 3.8.1.9)
- H2O + (S)-2-Haloacid <=> H+ + Halide + (S)-2-Hydroxyacid (rxn07232, EC 3.8.1.11)
- H2O + (R)-2-Haloacid <=> HX + (S)-2-Hydroxyacid (rxn14116)
- H2O + (S)-2-Haloacid <=> HX + (S)-2-Hydroxyacid (rxn14168)
- H2O + (S)-2-Haloacid <=> H+ + (S)-2-Hydroxyacid + Sulfur-Acceptors (rxn48730)
Consumed in:
- O2 + (S)-2-Hydroxyacid <=> H2O2 + H+ + 2-Oxo acid (rxn05979, EC 1.1.3.15)
- NAD + (S)-2-Hydroxyacid <=> NADH + 2 H+ + 2-Oxo acid (rxn40066)
- (S)-2-Hydroxyacid + NAD-P-OR-NOP <=> 2 H+ + 2-Oxo-carboxylates + NADH-P-OR-NOP (rxn42281, EC 1.1.1.375)
- NAD + (S)-2-Hydroxyacid <=> NADH + 2 H+ + 2-Oxo-carboxylates (rxn45114, EC 1.1.1.337)
- O2 + (S)-2-Hydroxyacid <=> H2O2 + H+ + a 2-oxocarboxylate (rxn49095)
- NAD + (S)-2-Hydroxyacid <=> NADH + 2 H+ + a 2-oxocarboxylate (rxn50283)
- NADP + (S)-2-Hydroxyacid <=> NADPH + 2 H+ + a 2-oxocarboxylate (rxn51599)